iECO111_1330: Membrane Lipid Metabolism
Organism: Escherichia coli O111:H- str. 11128
52 reactions and 14 genes.

1. Acyl-CoA dehydrogenase (butanoyl-CoA) (ACOAD1f), EC 1.3.99.3, 1.3.8.1, 1.3.99.-, 1.3.3.6, 1.3.8.7
   Butanoyl-CoA + FAD <-> Crotonoyl-CoA + FADH2  (cytosol)
   Genes: fadE

2. 3-hydroxyacyl-CoA dehydratase (3-hydroxybutanoyl-CoA) (ECOAH1), EC 4.2.1.150, 4.2.1.17, 4.2.1.55
   (S)-3-Hydroxybutanoyl-CoA <-> Crotonoyl-CoA + H2O  (cytosol)
   Genes: fadB or yfcX

3. Acyl-CoA dehydrogenase (hexanoyl-CoA) (ACOAD2f), EC 1.3.99.3
   FAD + Hexanoyl-CoA (n-C6:0CoA) <-> FADH2 + Trans-Hex-2-enoyl-CoA  (cytosol)
   Genes: fadE

4. 3-hydroxyacyl-CoA dehydratase (3-hydroxyhexanoyl-CoA) (ECOAH2), EC 4.2.1.17, 4.2.1.74
   (S)-3-Hydroxyhexanoyl-CoA <-> H2O + Trans-Hex-2-enoyl-CoA  (cytosol)
   Genes: fadB or yfcX

5. Acyl-CoA dehydrogenase (octanoyl-CoA) (ACOAD3f), EC 1.3.99.3, 1.3.99.-, 1.3.3.6, 1.3.8.8, 1.3.8.7
   FAD + Octanoyl-CoA (n-C8:0CoA) <-> FADH2 + Trans-Oct-2-enoyl-CoA  (cytosol)
   Genes: fadE

6. 3-hydroxyacyl-CoA dehydratase (3-hydroxyoctanoyl-CoA) (ECOAH3), EC 4.2.1.17, 4.2.1.74
   (S)-3-Hydroxyoctanoyl-CoA <-> H2O + Trans-Oct-2-enoyl-CoA  (cytosol)
   Genes: fadB or yfcX

7. Acyl-CoA dehydrogenase (decanoyl-CoA) (ACOAD4f), EC 1.3.99.3
   Decanoyl-CoA (n-C10:0CoA) + FAD <-> Trans-Dec-2-enoyl-CoA + FADH2  (cytosol)
   Genes: fadE

8. 3-hydroxyacyl-CoA dehydratase (3-hydroxydecanoyl-CoA) (ECOAH4), EC 4.2.1.17, 4.2.1.74
   (S)-3-Hydroxydecanoyl-CoA <-> Trans-Dec-2-enoyl-CoA + H2O  (cytosol)
   Genes: fadB or yfcX

9. Acyl-CoA dehydrogenase (dodecanoyl-CoA) (ACOAD5f), EC 1.3.99.3, 1.3.99.-, 1.3.3.6, 1.3.8.8, 1.3.8.7
   Dodecanoyl-CoA (n-C12:0CoA) + FAD <-> Trans-Dodec-2-enoyl-CoA + FADH2  (cytosol)
   Genes: fadE

10. 3-hydroxyacyl-CoA dehydratase (3-hydroxydodecanoyl-CoA) (ECOAH5), EC 4.2.1.17, 4.2.1.74
   (S)-3-Hydroxydodecanoyl-CoA <-> Trans-Dodec-2-enoyl-CoA + H2O  (cytosol)
   Genes: fadB or yfcX

11. Acyl-CoA dehydrogenase (tetradecanoyl-CoA) (ACOAD6f), EC 1.3.99.3, 1.3.8.9, 1.3.99.-, 1.3.3.6, 1.3.8.8, 1.3.8.7
   FAD + Tetradecanoyl-CoA (n-C14:0CoA) <-> FADH2 + Trans-Tetradec-2-enoyl-CoA  (cytosol)
   Genes: fadE

12. 3-cis-2-trans-enoyl-CoA isomerase (CTECOAI6_copy1), EC 5.3.3.8
   Tetradecenoyl-CoA (n-C14:1CoA) <-> Trans-Tetradec-2-enoyl-CoA  (cytosol)
   Genes: fadB

13. 3-hydroxyacyl-CoA dehydratase (3-hydroxytetradecanoyl-CoA) (ECOAH6), EC 4.2.1.17, 4.2.1.74
   (S)-3-Hydroxytetradecanoyl-CoA <-> H2O + Trans-Tetradec-2-enoyl-CoA  (cytosol)
   Genes: fadB or yfcX

14. Acyl-CoA dehydrogenase (octadecanoyl-CoA) (ACOAD8f)
   FAD + Stearoyl-CoA (n-C18:0CoA) <-> FADH2 + Trans-Octadec-2-enoyl-CoA  (cytosol)
   Genes: fadE

15. 3-cis-2-trans-enoyl-CoA isomerase (CTECOAI8_copy1), EC 5.3.3.8
   Octadecenoyl-CoA (n-C18:1CoA) <-> Trans-Octadec-2-enoyl-CoA  (cytosol)
   Genes: fadB

16. 3-hydroxyacyl-CoA dehydratase (3-hydroxyoctadecanoyl-CoA) (ECOAH8), EC 4.2.1.134, 4.2.1.17
   (S)-3-Hydroxyoctadecanoyl-CoA <-> H2O + Trans-Octadec-2-enoyl-CoA  (cytosol)
   Genes: fadB or yfcX

17. 3-cis-2-trans-enoyl-CoA isomerase (CTECOAI7_copy1), EC 5.3.3.8
   Hexadecenoyl-CoA (n-C16:1CoA) <-> Trans-Hexadec-2-enoyl-CoA  (cytosol)
   Genes: fadB

18. Acyl-CoA dehydrogenase (hexadecanoyl-CoA) (ACOAD7f), EC 1.3.99.3, 1.3.8.9, 1.3.99.-, 1.3.3.6, 1.3.8.8, 1.3.8.7
   FAD + Palmitoyl-CoA (n-C16:0CoA) <-> FADH2 + Trans-Hexadec-2-enoyl-CoA  (cytosol)
   Genes: fadE

19. 3-hydroxyacyl-CoA dehydratase (3-hydroxyhexadecanoyl-CoA) (ECOAH7), EC 4.2.1.17, 4.2.1.74
   (S)-3-Hydroxyhexadecanoyl-CoA <-> H2O + Trans-Hexadec-2-enoyl-CoA  (cytosol)
   Genes: fadB or yfcX

20. 3-cis-2-trans-enoyl-CoA isomerase (CTECOAI8_copy2), EC 5.3.3.8
   Octadecenoyl-CoA (n-C18:1CoA) -> Trans-Octadec-2-enoyl-CoA  (cytosol)
   Genes: fadB

21. 3-cis-2-trans-enoyl-CoA isomerase (CTECOAI7_copy2), EC 5.3.3.8
   Hexadecenoyl-CoA (n-C16:1CoA) -> Trans-Hexadec-2-enoyl-CoA  (cytosol)
   Genes: fadB

22. 3-cis-2-trans-enoyl-CoA isomerase (CTECOAI6_copy2), EC 5.3.3.8
   Tetradecenoyl-CoA (n-C14:1CoA) -> Trans-Tetradec-2-enoyl-CoA  (cytosol)
   Genes: fadB

23. Acetyl-CoA C-acetyltransferase (ACACT1r), EC 2.3.1.9
   2 Acetyl-CoA <-> Acetoacetyl-CoA + CoA  (cytosol)
   Genes: yfcY or fadA

24. 3-hydroxyacyl-CoA dehydrogenase (acetoacetyl-CoA) (HACD1), EC 1.1.1.35
   Acetoacetyl-CoA + H+ + NADH <-> (S)-3-Hydroxybutanoyl-CoA + NAD+  (cytosol)
   Genes: fadB or yfcX

25. 3-hydroxyacyl-CoA dehydrogenase (acetoacetyl-CoA) (HACD1i), EC 1.1.1.35
   (S)-3-Hydroxybutanoyl-CoA + NAD+ -> Acetoacetyl-CoA + H+ + NADH  (cytosol)
   Genes: fadB or yfcX

26. Acetyl-CoA C-acyltransferase (butanoyl-CoA) (r) (ACACT2r), EC 2.3.1.9, 2.3.1.16
   Acetyl-CoA + Butanoyl-CoA <-> 3-Oxohexanoyl-CoA + CoA  (cytosol)
   Genes: yfcY or fadA

27. 3-hydroxyacyl-CoA dehydrogenase (3-oxohexanoyl-CoA) (HACD2), EC 1.1.1.35, 1.1.1.211
   3-Oxohexanoyl-CoA + H+ + NADH <-> (S)-3-Hydroxyhexanoyl-CoA + NAD+  (cytosol)
   Genes: fadB or yfcX

28. 3-hydroxyacyl-CoA dehydrogenase (3-oxohexanoyl-CoA) (HACD2i), EC 1.1.1.35, 1.1.1.211
   (S)-3-Hydroxyhexanoyl-CoA + NAD+ -> 3-Oxohexanoyl-CoA + H+ + NADH  (cytosol)
   Genes: fadB or yfcX

29. Acetyl-CoA C-acyltransferase (hexanoyl-CoA) (r) (ACACT3r), EC 2.3.1.9
   Acetyl-CoA + Hexanoyl-CoA (n-C6:0CoA) <-> 3-Oxooctanoyl-CoA + CoA  (cytosol)
   Genes: yfcY or fadA

30. 3-hydroxyacyl-CoA dehydrogenase (3-oxooctanoyl-CoA) (HACD3), EC 1.1.1.35, 1.1.1.211
   3-Oxooctanoyl-CoA + H+ + NADH <-> (S)-3-Hydroxyoctanoyl-CoA + NAD+  (cytosol)
   Genes: fadB or yfcX

31. 3-hydroxyacyl-CoA dehydrogenase (3-oxooctanoyl-CoA) (HACD3i), EC 1.1.1.35, 1.1.1.211
   (S)-3-Hydroxyoctanoyl-CoA + NAD+ -> 3-Oxooctanoyl-CoA + H+ + NADH  (cytosol)
   Genes: yfcX or fadB

32. Acetyl-CoA C-acyltransferase (octanoyl-CoA) (r) (ACACT4r), EC 2.3.1.9, 2.3.1.16
   Acetyl-CoA + Octanoyl-CoA (n-C8:0CoA) <-> 3-Oxodecanoyl-CoA + CoA  (cytosol)
   Genes: yfcY or fadA

33. 3-hydroxyacyl-CoA dehydrogenase (3-oxodecanoyl-CoA) (HACD4), EC 1.1.1.35, 1.1.1.211
   3-Oxodecanoyl-CoA + H+ + NADH <-> (S)-3-Hydroxydecanoyl-CoA + NAD+  (cytosol)
   Genes: fadB or yfcX

34. 3-hydroxyacyl-CoA dehydrogenase (3-oxodecanoyl-CoA) (HACD4i), EC 1.1.1.35, 1.1.1.211
   (S)-3-Hydroxydecanoyl-CoA + NAD+ -> 3-Oxodecanoyl-CoA + H+ + NADH  (cytosol)
   Genes: fadB or yfcX

35. Acetyl-CoA C-acyltransferase (decanoyl-CoA) (r) (ACACT5r), EC 2.3.1.9
   Acetyl-CoA + Decanoyl-CoA (n-C10:0CoA) <-> 3-Oxododecanoyl-CoA + CoA  (cytosol)
   Genes: yfcY or fadA

36. 3-hydroxyacyl-CoA dehydrogenase (3-oxododecanoyl-CoA) (HACD5), EC 1.1.1.35, 1.1.1.211
   3-Oxododecanoyl-CoA + H+ + NADH <-> (S)-3-Hydroxydodecanoyl-CoA + NAD+  (cytosol)
   Genes: fadB or yfcX

37. 3-hydroxyacyl-CoA dehydrogenase (3-oxododecanoyl-CoA) (HACD5i), EC 1.1.1.35, 1.1.1.211
   (S)-3-Hydroxydodecanoyl-CoA + NAD+ -> 3-Oxododecanoyl-CoA + H+ + NADH  (cytosol)
   Genes: fadB or yfcX

38. Acetyl-CoA C-acyltransferase (dodecanoyl-CoA) (r) (ACACT6r), EC 2.3.1.9, 2.3.1.16
   Acetyl-CoA + Dodecanoyl-CoA (n-C12:0CoA) <-> 3-Oxotetradecanoyl-CoA + CoA  (cytosol)
   Genes: yfcY or fadA

39. 3-hydroxyacyl-CoA dehydrogenase (3-oxotetradecanoyl-CoA) (HACD6), EC 1.1.1.35, 1.1.1.211
   3-Oxotetradecanoyl-CoA + H+ + NADH <-> (S)-3-Hydroxytetradecanoyl-CoA + NAD+  (cytosol)
   Genes: fadB or yfcX

40. 3-hydroxyacyl-CoA dehydrogenase (3-oxotetradecanoyl-CoA) (HACD6i), EC 1.1.1.35, 1.1.1.211
   (S)-3-Hydroxytetradecanoyl-CoA + NAD+ -> 3-Oxotetradecanoyl-CoA + H+ + NADH  (cytosol)
   Genes: fadB or yfcX

41. Acetyl-CoA C-acyltransferase (tetradecanoyl-CoA) (r) (ACACT7r), EC 2.3.1.9, 2.3.1.16, 2.3.1.155
   Acetyl-CoA + Tetradecanoyl-CoA (n-C14:0CoA) <-> 3-Oxohexadecanoyl-CoA + CoA  (cytosol)
   Genes: yfcY or fadA

42. 3-hydroxyacyl-CoA dehydrogenase (3-oxohexadecanoyl-CoA) (HACD7), EC 1.1.1.35, 1.1.1.211
   3-Oxohexadecanoyl-CoA + H+ + NADH <-> (S)-3-Hydroxyhexadecanoyl-CoA + NAD+  (cytosol)
   Genes: fadB or yfcX

43. 3-hydroxyacyl-CoA dehydrogenase (3-oxohexadecanoyl-CoA) (HACD7i), EC 1.1.1.35, 1.1.1.211
   (S)-3-Hydroxyhexadecanoyl-CoA + NAD+ -> 3-Oxohexadecanoyl-CoA + H+ + NADH  (cytosol)
   Genes: fadB or yfcX

44. Acetyl-CoA acyltransferase (hexadecanoyl-CoA), (r) (ACACT8r)
   3-Oxooctadecanoyl-CoA + CoA <-> Acetyl-CoA + Palmitoyl-CoA (n-C16:0CoA)  (cytosol)
   Genes: yfcY or fadA

45. Acetyl-CoA carboxylase (ACCOAC), EC 6.4.1.2
   Acetyl-CoA + ATP + Bicarbonate -> ADP + H+ + Malonyl CoA + Phosphate  (cytosol)
   Genes: accA and accD and accB and accC

46. Malonyl-CoA-ACP transacylase (MCOATA), EC 2.3.1.85, 2.3.1.86, 2.3.1.0, 2.3.1.39, 2.3.1.-
   Acyl carrier protein + Malonyl CoA <-> CoA + Malonyl-[acyl-carrier protein]  (cytosol)
   Genes: acpP and fabD

47. Beta-ketoacyl-ACP synthase (KAS14), EC 2.3.1.180, 2.3.1.85, 2.3.1.86, 2.3.1.179, 2.3.1.-, 2.3.1.41
   Acetyl-ACP + H+ + Malonyl-[acyl-carrier protein] -> Acyl carrier protein + Acetoacetyl-ACP + CO2  (cytosol)
   Genes: fabB or fabF

48. Acetyl-CoA ACP transacylase (ACOATA), EC 2.3.1.180, 2.3.1.85, 2.3.1.86, 2.3.1.179, 2.3.1.-, 2.3.1.38, 2.3.1.41
   Acyl carrier protein + Acetyl-CoA <-> Acetyl-ACP + CoA  (cytosol)
   Genes: acpP and fabH

49. Beta-ketoacyl-ACP synthase (2) (KAS15), EC 2.3.1.180
   Acetyl-CoA + H+ + Malonyl-[acyl-carrier protein] -> Acetoacetyl-ACP + CO2 + CoA  (cytosol)
   Genes: fabH

50. Malonyl-ACP decarboxylase (MACPD), EC 4.1.1.87
   H+ + Malonyl-[acyl-carrier protein] -> Acetyl-ACP + CO2  (cytosol)
   Genes: fabB

51. 3-hydroxyacyl-CoA dehydrogenase (3-oxooctadecanoyl-CoA), peroxisomal (HACD8), EC 1.1.1.35
   3-Oxooctadecanoyl-CoA + H+ + NADH <-> (S)-3-Hydroxyoctadecanoyl-CoA + NAD+  (cytosol)
   Genes: fadB or yfcX

52. 3-hydroxyacyl-CoA dehydrogenase (3-oxooctadecanoyl-CoA) (HACD8i), EC 1.1.1.35
   (S)-3-Hydroxyoctadecanoyl-CoA + NAD+ -> 3-Oxooctadecanoyl-CoA + H+ + NADH  (cytosol)
   Genes: fadB or yfcX